4-hydroxyproline degradation I

Organism: Homo sapiens
Source: HumanCyc 17.1

Identifier: HYDROXYPRODEG-PWY
Synonyms: 4-hydroxyproline degradation
Pathway class: 4-Hydroxyproline Degradation
Evidence: computational, experimental
References: PMID 12660328, 6250440, 15849464

Summary:
4-Hydroxyproline (trans-4-hydroxy-L-proline) residues contribute to the stability of the collagen triple helix. Collagen is a major constituent of animal protein. Other animal proteins containing 4-hydroxyproline include elastin, the complement component C1q, and acetyl cholinesterase. 4-Hydroxyproline is also found in some proteins of higher plants and algae. Most of the 4-hydroxyproline in animals is biosynthesized by post-translational modification of appropriate L-proline residues by proline hydroxylase during the biosynthesis and maturation of collagen. Thus, 4-hydroxyproline released during collagen degradation cannot be reutilized, and is degraded. This major mammalian pathway for 4-hydroxyproline degradation has been demonstrated in liver and kidney mitochondria. Expression of mRNA for all of the enzymes in this pathway has been demonstrated in human liver, kidney, pancreas and small intestine, as well as in HepG2 cells [PMID 22207577]. The first two reactions of the pathway are analogous to those of L-proline degradation (see MetaCyc pathway L-proline degradation I). However the first enzyme, hydroxyproline oxidase, is distinct from proline oxidase based on studies of the accumulation of free 4-hydroxyproline, but not L-proline, in the plasma and urine of individuals with a deficiency of this enzyme [PMID 9063421]. Those deficient in proline oxidase do not show elevated 4-hydroxyproline levels. The two enzyme activities can also be differentially destroyed by chemical, physical, or enzymatic treatment (reviewed in [PMID 6250440, 18806117]). The second enzyme, pyrroline-5-carboxylate dehydrogenase, appears to be shared by both the L-proline degradation I and 4-hydroxyproline degradation I pathways [PMID 500817, 13681370]. The bovine enzyme has been shown to catalyze the dehydrogenation of both (3R,5S)-3-hydroxy-1-pyrroline-5-carboxylate and (S)-1-pyrroline-5-carboxylate [PMID 13681370]. The substrate (3R,5S)-3-hydroxy-1-pyrroline-5-carboxylate, can also exist in spontaneous equilibrium with its open chain form L-4-hydroxyglutamate semialdehyde (4-hydroxy-glutamic-4-semialdehyde) [PMID 12660328]. Evidence suggested that the bovine enzyme binds the ring form [PMID 13681370] and reviewed in [PMID 6250440]. However later work using the human enzyme suggested that it binds the open-chain form [PMID 3944130, 22516612]. After the deamination step, the hydroxyl group of 4-hydroxy-2-oxoglutarate permits an aldol cleavage to produce pyruvate and glyoxylate. glyoxylate is a reactive compound that is enzymatically converted to less active derivatives. There is evidence that it may be reduced to glycolate by glyoxylate reductase, converted to glycine by serine:pyruvate/alanine:glyoxylate aminotransferase, or oxidized to oxalate by lactate dehydrogenase. Production of excess oxalate is physiologically undesirable and regulatory mechanisms have been suggested. Mutations in the gene encoding human glyoxylate reductase (GRHPR) lead to primary hyperoxaluria type 2 ([PMID 14635115, 16198644, 12660328, 15849464] and reviewed in [PMID 6250440]).

Reactions in order:
1. 2 trans-4-hydroxy-L-proline + oxygen => 2 H2O + 2 H+ + 2 pyrroline-hydroxy-carboxylate (EC 1.5.99.-; HYDROXYPRODEHYDROG-RXN)
   no enzyme is linked to this step in the database
2. H2O + H+ + pyrroline-hydroxy-carboxylate <=> L-4-hydroxyglutamate semialdehyde (RXN-14471)
   no enzyme is linked to this step in the database
3. H2O + NAD+ + L-4-hydroxyglutamate semialdehyde => erythro-4-hydroxy-L-glutamate + 2 H+ + NADH (EC 1.2.1.-; RXN-14472)
   enzyme: L-4-hydroxyglutamate semialdehyde dehydrogenase, encoded by ALDH4A1; evidence: experimental, PMID 500817. Note: This substrate is in spontaneous equilibrium with its ring form (3R,5S)-3-hydroxy-1-pyrroline-5-carboxylate. The open chain form is thought to be utilized by the enzyme [PMID 22516612] (see H2O + H+ + pyrroline-hydroxy-carboxylate <=> L-4-hydroxyglutamate semialdehyde). The assay substrate was (3R,5S)-3-hydroxy-1-pyrroline-5-carboxylate [PMID 500817]. This enzyme catalyzes the NAD+-dependent conversion of L-glutamate 5-semialdehyde to L-glutamate in pathways L-proline degradation I and arginine degradation I (arginase pathway). It also catalyzes the NAD+-dependent conversion of L-4-hydroxyglutamate semialdehyde to erythro-4-hydroxy-L-glutamate in pathway 4-hydroxyproline degradation I. (S)-1-pyrroline-5-carboxylate is in spontaneous equilibrium with its hydrolysis product L-glutamate 5-semialdehyde (see H2O + H+ + (S)-1-pyrroline-5-carboxylate <=> L-glutamate γ-semialdehyde). Likewise, (3R,5S)-3-hydroxy-1-pyrroline-5-carboxylate is in spontaneous equilibrium with its hydrolysis product L-4-hydroxyglutamate semialdehyde (see H2O + H+ + pyrroline-hydroxy-carboxylate <=> L-4-hydroxyglutamate semialdehyde). The enzyme uses the open chain form of both substrates [PMID 22516612]. The enzyme from human liver has been purified and characterized. The native apparent molecular mass was 142 kDa by gel filtration chromatography and the subunit apparent molecular mass was 70.6 kDa by SDS-PAGE, suggesting a homodimer [PMID 3944130]. Two cDNA clones encoding the human pyrroline-5-carboxylate dehydrogenase (P5CDh) were isolated and expressed. Both cloned produced a mRNA molecule of the same size (3.2 kb), and contained the same reading frame. When expressed in a P5CDh-deficient strain of Saccharomyces cerevisiae, both clones conferred P5CDh activity and the ability to grow on proline as a sole nitrogen source [PMID 8621661]. The open reading frames of the clones encoded a 563 amino acid protein that contained a possible mitochondrial leader cleavage site in the N-terminus potentially yielding a processed protein of 539 amino acids. Northern blot analysis showed a human tissue distribution with highest expression in liver, followed by skeletal muscle, kidney, heart, brain, placenta, lung and pancreas. The enzyme is a member of the aldehyde dehydrogenase superfamily [PMID 8621661]. Earlier genetic evidence suggested that this enzyme has both Δ1-pyrroline-5-carboxylate dehydrogenase activity and Δ1-pyrroline-3-hydroxy-5-carboxylate dehydrogenase activity [PMID 500817, 4851275, 9700195]. Both activities are deficient in fibroblasts from patients with type II hyperprolinemia [PMID 500817]. The crystal structure of recombinant human enzyme has been determined at 2.5 Å resolution. The crystal structures of S352L and S352A mutant enzymes were also determined at 2.85 Å and 2.4 Å resolution, resepctively. The S352L mutation is associated with type II hyperprolinemia and it was found to alter the catalytic site, rendering the enzyme inactive. Steady state kinetic assays and NAD+ binding measurements were also performed. The homodimeric structure was confirmed by equilibrium analytical ultracentrifugation and crystal structure analysis. In addition, the crystal structure of the 93% identical mouse enzyme was determined at 1.3 Å resolution [PMID 22516612].
4. erythro-4-hydroxy-L-glutamate + 2-oxoglutarate => L-glutamate + 4-hydroxy-2-oxoglutarate (EC 2.6.1.23; 4-HYDROXYGLUTAMATE-AMINOTRANSFERASE-RXN)
   enzyme: erythro-4-hydroxyl-L-glutamate aminotransferase, encoded by GOT2; located in mitochondrion
5. 4-hydroxy-2-oxoglutarate <=> pyruvate + glyoxylate (EC 4.1.3.16; 4OH2OXOGLUTARALDOL-RXN)
   enzyme: 4-hydroxy-2-oxoglutarate aldolase, encoded by HOGA1; evidence: experimental, PMID 21998747. Note: 4-Hydroxy-2-oxoglutarate aldolase activity was measured using a standard lactate dehydrogenase coupled assay in which the production of pyruvate from the cleavage of 4-hydroxy-2-oxoglutarate was monitored by measuring the decrease in NADH absorbance spectrophotometrically [PMID 21998747]. This enzyme catalyzes the cleavage of 4-hydroxy-2-oxoglutarate to form pyruvate and glyoxylate in the mammalian 4-hydroxyproline degradation pathway (see 4-hydroxyproline degradation I). The bovine enzyme has been purified and characterized [PMID 1587831, 7016177, 557345, 985699, 5580656, 5168885] and it was later used to identify the human enzyme and gene. The human enzyme was identified by mass spectrometry of the purified bovine kidney mitochondrial enzyme. Recombinant, His-tagged human enzyme (without the mitochondrial targeting sequence) was expressed in Escherichia coli, purified, and its activity was analyzed. The crystal structures of the human apoenzyme, and the enzyme in complex with pyruvate as a Schiff base intermediate have been determined [PMID 21998747]. The human gene encoding this enzyme was renamed from DHDPSL to HOGA1 [PMID 21998747]. The oligomeric structure of the recombinant enzyme was investigated using gel filtration chromatography, analytical ultracentrifugation, and dynamic light scattering. The resulting data suggested a trimer, tetramer, or a dimer-tetramer equilibrium. The crystal structures suggested a tetramer composed of a dimer of dimers [PMID 21998747]. Unlike the bovine and rat enzymes, the human enzyme is more structurally related to the bacterial dihydrodipicolinate synthases that catalyze condensation reactions, although the human enzyme catalyzes a retro-aldol cleavage of the substrate. Kinetic analysis of site-directed mutants suggested that Lys196 is a nucleophile, Tyr168 and Ser77 are involved in proton relay, and Asn78 and Ser198 facilitate substrate binding [PMID 21998747]. Mutations in the gene encoding this enzyme are believed to be associated with primary hyperoxaluria type 3 which results in excessive production of oxalate [PMID 20797690] although experimental data are lacking [PMID 21998747]. Expression of mRNA for this enzyme was detected in liver, kidney, pancreas, small intestine, heart, skeletal muscle and prostate, as well as in HepG2 cells [PMID 22207577].

Genes (4): ALDH4A1, GOT2, HOGA1, PRODH2
